# DNA polymerases
Organism: Homo sapiens
Source: HGNC, mainclass

Members (25):
DNTT, MAD2L2, POLA1, POLA2, POLB, POLD1, POLD2, POLD3, POLD4, POLE, POLE2, POLE3, POLE4, POLG, POLG2, POLH, POLI, POLK, POLL, POLM, POLN, POLQ, PRIMPOL, REV1, REV3L